A human gene variant entry

Variations:
- mutations; OmimVar: 604773

Networks:
- Valine, leucine and isoleucine degradation (nt06024)

Diseases:
- Isobutyryl-CoA dehydrogenase deficiency (H01279)

The variant described above: ACAD8 deficiency
KEGG variant 27034v1, Homo sapiens
Type: Loss of function
Gene: ACAD8  acyl-CoA dehydrogenase family member 8

References:
- Nguyen TV et al. Identification of isobutyryl-CoA dehydrogenase and its deficiency in humans. Mol Genet Metab 77:68-79 (2002) PMID:12359132
